Relations of Homo sapiens CD68 in Comparative Toxicogenomics Database, through Pathway Commons
This database curates links between chemicals and genes. Its gene-to-gene pairs are inferred by rule, often only because both genes are linked to the same chemical, so the cited papers may not show a direct effect.

CD68 has its expression controlled by BMP4 [PMID 35267148]; FGF10 [PMID 35267148]; FGF7 [PMID 35267148]; PARK7 [PMID 29649621]; PPARA [PMID 19710929].
CD68 is affected by 1-O-palmitoyl-2-O-(5-oxovaleryl)-sn-glycero-3-phosphocholine [PMID 16386258]; 17beta-estradiol [PMID 15598610, 25321415]; Arsenic [PMID 32525701]; CHIR 99021 [PMID 35267148]; Monobutylphthalate [PMID 32015430]; all-trans-retinoic acid [PMID 33167477, 35267148]; alternariol [PMID 26341179]; aristolochic acid A [PMID 33212167]; asbestos [PMID 22398240]; benzo[a]pyrene [PMID 27901495]; bis(2-chloroethyl) sulfide [PMID 25102026]; bisphenol A [PMID 30903817]; butanal [PMID 26079696]; calcitriol [PMID 21592394]; cannabidiol [PMID 27932991]; carcinogenic agent [PMID 22269147]; carmustine [PMID 15980968]; cisplatin [PMID 20702592, 27392435]; copper(II) sulfate [PMID 19549813]; cyclosporin A [PMID 19770486, 20106945, 21865292, 25562108, 27989131]; dexamethasone [PMID 10614771]; dimethylarsinic acid [PMID 17720352]; doxorubicin [PMID 25896364, 29803840]; fragrance [PMID 24768652]; hydrogen peroxide [PMID 21179406].
CD68 is affected by iron dichloride [PMID 35984750]; lipopolysaccharide [PMID 35953652]; methotrexate [PMID 15476228, 19732956]; mono(2-ethyl-5-oxohexyl) phthalate [PMID 32015430]; monobenzyl phthalate [PMID 32015430]; mutagen [PMID 22269147]; nickel sulfate [PMID 22714537]; niclosamide [PMID 36318118]; ozone [PMID 35430440]; phorbol 13-acetate 12-myristate [PMID 25128825, 28720485, 31011801]; pirinixic acid [PMID 19710929]; potassium chromate [PMID 22714537]; propanal [PMID 26079696]; propofol [PMID 35953652]; rotenone; sevoflurane [PMID 35953652]; silicon dioxide [PMID 25895662]; sirolimus [PMID 17016853, 21865292]; sodium arsenite [PMID 22714537]; sulforaphane [PMID 26833863]; sunitinib [PMID 31533062]; temozolomide [PMID 31758290]; tert-butyl hydroperoxide [PMID 14729362, 15003993, 15336504]; testosterone [PMID 21592394]; tris(2-butoxyethyl) phosphate [PMID 29024780].
CD68 is affected by urethane [PMID 28818685]; valsartan [PMID 22768174]; zoledronic acid [PMID 24714768].